Organism: Sulfolobus acidocaldarius (strain ATCC 33909 / DSM 639 / JCM 8929 / NBRC 15157 / NCIMB 11770)

Sub-pathway: agmatine from L-arginine
Step 1 of 1: Arginine decarboxylase proenzyme, gene Saci_1363, UniProt Q4J932, EC 4.1.1.19
  L-arginine + H(+) = agmatine + CO2 [RHEA:17641]
  Cofactors: pyruvate
  Function: Specifically catalyzes the decarboxylation of L-arginine to agmatine. Has no S-adenosylmethionine decarboxylase (AdoMetDC) activity.
  Evidence for the pathway: by sequence model

Pathway: agmatine biosynthesis (amine and polyamine biosynthesis) in Sulfolobus acidocaldarius (strain ATCC 33909 / DSM 639 / JCM 8929 / NBRC 15157 / NCIMB 11770).
